# Tazifylline hydrochloride (USAN)
KEGG drug D06012

Properties
* Formula: C23H32N6O3S. 2HCl
* Exact mass: 544.179
* Mol weight: 545.5255

Efficacy
* Antihistaminic, H1 receptor antagonist

Targets
* HRH1

Pathways of the targets
* Neuroactive ligand-receptor interaction (hsa04080)
* Inflammatory mediator regulation of TRP channels (hsa04750)

Class
* Respiratory system agent
* DG01616  Xanthine derivative
* DG01609  Xanthine-type bronchodilator

Classification
* Drug groups > Respiratory system agent > DG01616  Xanthine derivative > DG01609  Xanthine-type bronchodilator
* Target-based classification of drugs > G Protein-coupled receptors > Rhodopsin family > Histamine > HRH1

Comment
* Xanthine derivative

Cross-references
* CAS: 79712-53-1
* PubChem: 47207670
* LigandBox: D06012
